A compound

Properties:
* Formula: C12H11N3
* Exact mass: 197.0953
* Mol weight: 197.24

Name of this compound: 2-Amino-3-methyl-9H-pyrido[2,3-b]indole
KEGG compound C19253
Also called: MeA-alpha-C

Cross-references:
* CAS: 68006-83-7
* PubChem: 124489925
* ChEBI: 82337
